Cofactor and Prosthetic Group Biosynthesis in Cricetulus griseus
Subsystem of iCHOv1_DG44, a genome-scale metabolic model of Cricetulus griseus. It holds 21 reactions and 19 genes.
The model file names no subsystems; reactions are grouped by the subsystem or pathway that their identifiers have in BiGG, VMH, KEGG or MetaCyc, so a group may be only a fragment of its pathway.

reaction | equation | compartment | EC | gene rule | PMID
RNMK: Ribosylnicotinamide kinase | ATP + N Ribosylnicotinamide -> ADP + H+ + NMN | cytosol | 2.7.1.22 | LOC100751894 or Nmrk2 | -
NMNDA: Nicotinamide-nucleotide amidase | H2O + NMN -> Ammonium + Nicotinate D-ribonucleotide | cytosol | 3.5.1.42 | - | -
PNTK: Pantothenate kinase | ATP + (R)-Pantothenate -> D-4'-Phosphopantothenate + ADP + H+ | cytosol | 2.7.1.33 | Pank4 or Pank1 or Pank3 | -
PPNCL2: Phosphopantothenate-cysteine ligase | D-4'-Phosphopantothenate + CTP + L-Cysteine -> N-((R)-4-Phosphopantothenoyl)-L-cysteine + CMP + H+ + Diphosphate | cytosol | 6.3.2.5 | - | -
PPCDC: Phosphopantothenoylcysteine decarboxylase | N-((R)-4-Phosphopantothenoyl)-L-cysteine + H+ -> CO2 + Pantetheine 4'-phosphate | cytosol | 4.1.1.36 | Ppcdc | -
PYDAMK: Pyridoxamine kinase | ATP + Pyridoxamine -> ADP + H+ + Pyridoxamine 5'-phosphate | cytosol | 2.7.1.35 | Pdxk or LOC100751202 | -
PYAM5PO: Pyridoxamine 5'-phosphate oxidase | H2O + O2 + Pyridoxamine 5'-phosphate <-> Hydrogen peroxide + Ammonium + Pyridoxal 5'-phosphate | cytosol | 1.4.3.5 | Pnpo | -
PDX5POi: Pyridoxine 5'-phosphate oxidase | O2 + Pyridoxine 5'-phosphate <-> Hydrogen peroxide + Pyridoxal 5'-phosphate | cytosol | 1.4.3.5 | Pnpo | -
PYDXK: Pyridoxal kinase | ATP + Pyridoxal -> ADP + H+ + Pyridoxal 5'-phosphate | cytosol | 2.7.1.35 | Pdxk or LOC100751202 | -
PYDXNK: Pyridoxine kinase | ATP + Pyridoxine -> ADP + H+ + Pyridoxine 5'-phosphate | cytosol | 2.7.1.35 | Pdxk or LOC100751202 | -
GLUCYS: Gamma-glutamylcysteine synthetase | ATP + L-Cysteine + L-Glutamate -> ADP + Gamma-L-Glutamyl-L-cysteine + H+ + Phosphate | cytosol | 6.3.2.2 | Gclc and Gclm | -
GTHS: Glutathione synthetase | ATP + Gamma-L-Glutamyl-L-cysteine + Glycine -> ADP + Reduced glutathione + H+ + Phosphate | cytosol | 6.3.2.3 | Gss | -
GTHOr: Glutathione oxidoreductase | Oxidized glutathione + H+ + NADPH -> 2 Reduced glutathione + NADP+ | cytosol | 1.8.1.7 | Gsr | -
PPBNGS: Porphobilinogen synthase | 2 5-Amino-4-oxopentanoate -> 2 H2O + H+ + Porphobilinogen | cytosol | 4.2.1.24 | Alad | -
HMBS: Hydroxymethylbilane synthase | H2O + 4 Porphobilinogen -> Hydroxymethylbilane + 4 Ammonium | cytosol | 2.5.1.61, 4.3.1.8 | Hmbs | -
UPP3S: Uroporphyrinogen-III synthase | Hydroxymethylbilane -> H2O + Uroporphyrinogen III | cytosol | 4.2.1.75 | Uros | -
UPPDC1: Uroporphyrinogen decarboxylase (uroporphyrinogen III) | 4 H+ + Uroporphyrinogen III -> 4 CO2 + Coproporphyrinogen III | cytosol | 4.1.1.37 | Urod | -
NNDPR: Nicotinate-nucleotide diphosphorylase (carboxylating) | 2 H+ + 5-Phospho-alpha-D-ribose 1-diphosphate + Quinolinate -> CO2 + Nicotinate D-ribonucleotide + Diphosphate | cytosol | 2.4.2.19 | Qprt | -
SFGTHi: S-Formylglutathione hydralase | S-Formylglutathione + H2O -> Formate + Reduced glutathione + H+ | cytosol | 3.1.2.12 | Esd | -
NADN: NAD nucleosidase | H2O + NAD+ -> ADPribose + H+ + Nicotinamide | cytosol | 3.5.1.-, 3.2.2.5, 3.2.2.6 | - | -
TDP: Thiamin pyrophosphatase | H2O + Thiamine diphosphate -> H+ + Phosphate + Thiamin monophosphate | cytosol | 3.6.1.-, 3.6.1.15 | - | -